Reaction: 1,2-Diacyl-sn-glycerol(22:6(4Z,7Z,10Z,13Z,16Z,19Z)/18:0) (MNXM1091579) + CDP-choline (MNXM1103046) = Phosphatidylcholine(22:6(4Z,7Z,10Z,13Z,16Z,19Z)/18:0) (MNXM1093812) + CMP (MNXM1103302)
Not balanced or not checked.
Compounds:
- 1,2-Diacyl-sn-glycerol(22:6(4Z,7Z,10Z,13Z,16Z,19Z)/18:0) (MNXM1091579; biggM:12dgr226n3180)
- CDP-choline (MNXM1103046; chebi:58779), C14H25N4O11P2, charge -1, SMILES C[N+](C)(C)CCOP(=O)([O-])OP(=O)([O-])OC[C@H]1O[C@@H](N2C=CC(N)=NC2=O)[C@H](O)[C@@H]1O
- Phosphatidylcholine(22:6(4Z,7Z,10Z,13Z,16Z,19Z)/18:0) (MNXM1093812; biggM:pc226n3180)
- CMP (MNXM1103302; chebi:60377), C9H12N3O8P, charge -2, SMILES NC1=NC(=O)N([C@@H]2O[C@H](COP(=O)([O-])[O-])[C@@H](O)[C@H]2O)C=C1

The same reaction in each source database:
- BiGG: CMP C9H12N3O8P + H+ + Phosphatidylcholine(22:6(4Z,7Z,10Z,13Z,16Z,19Z)/18:0) = CDPcholine C14H25N4O11P2 + 1,2-Diacyl-sn-glycerol(22:6(4Z,7Z,10Z,13Z,16Z,19Z)/18:0)

Names: CDP-choline: diacylglycerol choline phosphotransferase (22:6(4Z,7Z,10Z,13Z,16Z,19Z)/18:0)

Source identifiers: BiGG CHOPT_DHA_STC_c
MetaNetX MNXR155243
